Pathway figure: Epigenetic mechanisms involved in the regulation of TLR4 signaling pathway by phytochemicals
Paper: The Anti-Inflammatory Properties of Phytochemicals and Their Effects on Epigenetic Mechanisms Involved in TLR4/NF-κB-Mediated Inflammation. Haidy A. Saleh, et al. Front Immunol. 2021;12:606069. PMC8044831, F3

Caption: The epigenetic mechanisms involved in the regulation of TLR4 signaling pathway by phytochemicals. Created with Biorender.
